CD82 antigen
KEGG ortholog K06509
Symbol: KAI1, CD82, TSPAN27

Pathways:
* p53 signaling pathway (map04115)

Functional classification:
* KEGG Orthology (KO) > Brite Hierarchies > Protein families: signaling and cellular processes > Exosome
* KEGG Orthology (KO) > Brite Hierarchies > Protein families: signaling and cellular processes > CD molecules
* Exosome > Exosomal proteins > Exosomal proteins of haemopoietic cells  (B-cell, T-cell, DC-cell, reticulocyte, and mast cell)
* Exosome > Exosomal proteins > Exosomal proteins of other body fluids (saliva and urine)
* Exosome > Exosomal proteins > Exosomal proteins of colorectal cancer cells
* CD molecules > Proteins

Genes in model organisms:
* Homo sapiens (human): CD82
* Mus musculus (house mouse): Cd82
* Rattus norvegicus (rat): Cd82
* Danio rerio (zebrafish): cd82a, cd82b

References:
* Gaugitsch HW et al. A new superfamily of lymphoid and melanoma cell proteins with extensive homology to Schistosoma mansoni antigen Sm23. Eur J Immunol 21:377-83 (1991) PMID:1842498
* Nishioka C et al. The novel function of CD82 and its impact on BCL2L12 via AKT/STAT5 signal pathway in acute myelogenous leukemia cells. Leukemia 29:2296-306 (2015) doi:10.1038/leu.2015.219
